iECS88_1305: Histidine Metabolism
Organism: Escherichia coli S88
10 reactions and 9 genes.

1. Phosphoribosylpyrophosphate synthetase, EC 2.7.6.1
   ATP + Alpha-D-Ribose 5-phosphate <-> AMP + H+ + 5-Phospho-alpha-D-ribose 1-diphosphate  (cytosol)
   Genes: prsA

2. ATP phosphoribosyltransferase, EC 2.4.2.17
   ATP + 5-Phospho-alpha-D-ribose 1-diphosphate -> Diphosphate + 1-(5-Phosphoribosyl)-ATP  (cytosol)
   Genes: hisG

3. Phosphoribosyl-ATP pyrophosphatase, EC 3.6.1.31
   H2O + 1-(5-Phosphoribosyl)-ATP -> H+ + Diphosphate + 1-(5-Phosphoribosyl)-AMP  (cytosol)
   Genes: hisI

4. Phosphoribosyl-AMP cyclohydrolase, EC 3.5.4.19
   H2O + 1-(5-Phosphoribosyl)-AMP -> 1-(5-Phosphoribosyl)-5-[(5-phosphoribosylamino)methylideneamino]imidazole-4-carboxamide  (cytosol)
   Genes: hisI

5. 1-(5-phosphoribosyl)-5-[(5-phosphoribosylamino)methylideneamino)imidazole-4-carboxamide isomerase, EC 5.3.1.16
   1-(5-Phosphoribosyl)-5-[(5-phosphoribosylamino)methylideneamino]imidazole-4-carboxamide <-> 5-[(5-phospho-1-deoxyribulos-1-ylamino)methylideneamino]-1-(5-phosphoribosyl)imidazole-4-carboxamide  (cytosol)
   Genes: hisA

6. Imidazole-glycerol-3-phosphate synthase, EC 4.1.3.-, 2.4.2.-
   L-Glutamine + 5-[(5-phospho-1-deoxyribulos-1-ylamino)methylideneamino]-1-(5-phosphoribosyl)imidazole-4-carboxamide -> 5-Amino-1-(5-Phospho-D-ribosyl)imidazole-4-carboxamide + D-erythro-1-(Imidazol-4-yl)glycerol 3-phosphate + L-Glutamate + H+  (cytosol)
   Genes: hisH and hisF

7. Imidazoleglycerol-phosphate dehydratase, EC 4.2.1.19
   D-erythro-1-(Imidazol-4-yl)glycerol 3-phosphate -> H2O + 3-(Imidazol-4-yl)-2-oxopropyl phosphate  (cytosol)
   Genes: hisB

8. Histidinol-phosphate transaminase, EC 2.6.1.9
   L-Glutamate + 3-(Imidazol-4-yl)-2-oxopropyl phosphate -> 2-Oxoglutarate + L-Histidinol phosphate  (cytosol)
   Genes: hisC

9. Histidinol-phosphatase, EC 3.1.3.15
   H2O + L-Histidinol phosphate -> L-Histidinol + Phosphate  (cytosol)
   Genes: hisB

10. Histidinol dehydrogenase, EC 1.1.1.23
   H2O + L-Histidinol + 2 NAD+ -> 3 H+ + L-Histidine + 2 NADH  (cytosol)
   Genes: hisD